RHEA:34455: beta-carotene isomerase

Enzyme classification: EC 5.2.1.14, beta-carotene isomerase
Equation: all-trans-beta-carotene = 9-cis-beta-carotene
Participants:
- all-trans-beta-carotene [β-carotene]: CHEBI:17579; formula C40H56, charge 0; SMILES CC1=C(/C=C/C(C)=C/C=C/C(C)=C/C=C/C=C(C)/C=C/C=C(C)/C=C/C2=C(C)CCCC2(C)C)C(C)(C)CCC1
- 9-cis-beta-carotene [9-cis-β-carotene]: CHEBI:67188; formula C40H56, charge 0; SMILES CC1=C(/C=C/C(C)=C\C=C\C(C)=C\C=C\C=C(C)\C=C\C=C(C)\C=C\C2=C(C)CCCC2(C)C)C(C)(C)CCC1
Reaction SMILES (left to right): CC1=C(/C=C/C(C)=C/C=C/C(C)=C/C=C/C=C(C)/C=C/C=C(C)/C=C/C2=C(C)CCCC2(C)C)C(C)(C)CCC1>>CC1=C(/C=C/C(C)=C\C=C\C(C)=C\C=C\C=C(C)\C=C\C=C(C)\C=C\C2=C(C)CCCC2(C)C)C(C)(C)CCC1
Status: approved, chemically balanced.
Gene Ontology function: GO:0106365 beta-carotene isomerase activity
Cross-references: KEGG R10282; MetaCyc RXN-13641

Enzymes curated in Swiss-Prot (3 proteins, 3 organisms):
- Arabidopsis thaliana (Mouse-ear cress): D27, Beta-carotene isomerase D27, chloroplastic (Q7XA78; experimental; PMID:22422982)
- Medicago truncatula (Barrel medic) (Medicago tribuloides): D27, Beta-carotene isomerase D27, chloroplastic (R4HZ96; physiological direction left-to-right; experimental; PMID:26503135)
- Oryza sativa subsp. japonica (Rice): D27, Beta-carotene isomerase D27, chloroplastic (C7AU21; physiological direction left-to-right; experimental; PMID:22422982)

Literature: PMID:19470589, PMID:22422982
